dTDP-β-L-evernitrose biosynthesis

4 reactions in ModelSEED biochemistry, ordered through shared intermediates.

1. unnamed reaction (rxn44047): S-Adenosyl-L-methionine + dTDP-L-epivancosamine <=> S-Adenosyl-homocysteine + H+ + dTDP-beta-L-evernosamine
2. dTDP-beta-L-evernosamine,NADPH:oxygen oxidoreductase (N-hydroxylating) (rxn40406): NADPH + O2 + dTDP-beta-L-evernosamine => H2O + NADP + dTDP-N-hydroxy-beta-L-evernosamine. EC 1.14.13.187
3. dTDP-beta-L-evernosamine,NADPH:oxygen oxidoreductase (N-hydroxylating) (rxn40407): NADPH + O2 + H+ + dTDP-N-hydroxy-beta-L-evernosamine => 2 H2O + NADP + dTDP-2,3,6-trideoxy-3-C-methyl-4-O-methyl-3-nitroso-beta-L-arabino-hexopyranose
4. unnamed reaction (rxn43498): O2 + Donor-H2 + dTDP-2,3,6-trideoxy-3-C-methyl-4-O-methyl-3-nitroso-beta-L-arabino-hexopyranose <=> H2O + Acceptor + dTDP-beta-L-evernitrose

Classes: dTDP-sugar Biosynthesis; Sugar Nucleotide Biosynthesis; Sugar Biosynthesis; Carbohydrate Biosynthesis